Equation: 5-hydroxy-6-methylpyridine-3,4-dicarboxylate + H(+) = 3-hydroxy-2-methylpyridine-5-carboxylate + CO2
Left side:
- 5-hydroxy-6-methylpyridine-3,4-dicarboxylate [5-oxido-6-methylpyridinium-3,4-dicarboxylate]: CHEBI:77620; formula C8H5NO5, charge -2; SMILES Cc1[nH+]cc(C(=O)[O-])c(C(=O)[O-])c1[O-]
- H(+) [hydron]: CHEBI:15378; formula H, charge 1; SMILES [H+]
Right side:
- 3-hydroxy-2-methylpyridine-5-carboxylate [5-hydroxy-6-methylpyridine-3-carboxylate]: CHEBI:57528; formula C7H6NO3, charge -1; SMILES Cc1ncc(C(=O)[O-])cc1O
- CO2 [carbon dioxide]: CHEBI:16526; formula CO2, charge 0; SMILES O=C=O
Reaction SMILES (left to right): CC1=C([O-])C(C(=O)[O-])=C(C(=O)[O-])C=[NH+]1.[H+]>>CC1=C(O)C=C(C(=O)[O-])C=N1.O=C=O
Status: approved, chemically balanced.

Enzymes curated in Swiss-Prot (1 proteins, 1 organisms):
- Mesorhizobium japonicum (strain LMG 29417 / CECT 9101 / MAFF 303099) (Mesorhizobium loti (strain MAFF 303099)): mlr6791 (Q988D0; experimental; PMID:17973403)

Literature: PMID:17973403, PMID:14339645

Enzyme classification: EC 4.1.1.51, 3-hydroxy-2-methylpyridine-4,5-dicarboxylate 4-decarboxylase
Gene Ontology function: GO:0047431 3-hydroxy-2-methylpyridine-4,5-dicarboxylate 4-decarboxylase activity
Cross-references: MetaCyc 4.1.1.51-RXN; KEGG R03461
Rhea entry RHEA:13669.
